Caption: (A) The distribution of sphingolipids in the CHD patients and the controls. (B) The sphingolipid metabolism pathway (KEGG pathway: hsa00600). Colored metabolites are found in our metabolomic profile. Metabolites in red, yellow, and green have lower, the same, and higher concentrations compared with controls, respectively.
Paper: Untargeted Metabolomics Profiling Reveals Perturbations in Arginine-NO Metabolism in Middle Eastern Patients with Coronary Heart Disease. Ehsan Ullah, et al. Metabolites. 2022 Jun;12(6):517. PMC9230991, F6
Pathway figure: Untargeted Metabolomics Profiling Reveals Perturbations in Arginine-NO Metabolism in Middle Eastern Patients with Coronary Heart Disease
